Relations of Homo sapiens RPL10P8 in Comparative Toxicogenomics Database, through Pathway Commons

RPL10P8 is affected by calcitriol [PMID 21592394]; temozolomide [PMID 31758290]; testosterone [PMID 21592394]; tunicamycin [PMID 29453283].